MNXR196845: reaction in the MetaNetX namespace

Reaction: 2-aminobut-2-enoate + H2O = L-threonine
Mass and charge balanced.
Compounds:
- 2-aminobut-2-enoate (MNXM1368150; chebi:48306), C4H7NO2, charge 0, SMILES CC=C([NH3+])C(=O)[O-]
- H2O (WATER; mnx:WATER), H2O, charge 0, SMILES [H]O[H]
- L-threonine (MNXM142; chebi:57926), C4H9NO3, charge 0, SMILES C[C@@H](O)[C@H]([NH3+])C(=O)[O-]

The same reaction in each source database:
- Rhea 40675: L-threonine = 2-aminobut-2-enoate + H2O
